D-alanine biosynthesis in Albidiferax ferrireducens (strain ATCC BAA-621 / DSM 15236 / T118) (Rhodoferax ferrireducens)

Class: Amino-acid biosynthesis

Sub-pathway: D-alanine from L-alanine
Step 1 of 1: Alanine racemase, gene alr (Rfer_0488), UniProt Q221R3, EC 5.1.1.1
  L-alanine = D-alanine [RHEA:20249]
  Cofactors: pyridoxal 5'-phosphate
  Evidence for the pathway: by sequence model
